RHEA:62364: FMN-N(5)-peroxide + thymine = FMN-N(5)-oxide + (Z)-2-methylureidoacrylate + 2 H(+)

Left side:
- FMN-N(5)-peroxide [FMN-N5-peroxide(2−)]: CHEBI:176498; formula C17H21N4O11P, charge -2; SMILES Cc1cc2c(cc1C)N(OO)c1c([nH]c(=O)[nH]c1=O)N2C[C@H](O)[C@H](O)[C@H](O)COP(=O)([O-])[O-]
- thymine: CHEBI:17821; formula C5H6N2O2, charge 0; SMILES Cc1c[nH]c(=O)[nH]c1=O
Right side:
- FMN-N(5)-oxide [FMN-N5-oxide(3−)]: CHEBI:144890; formula C17H18N4O10P, charge -3; SMILES Cc1cc2c(cc1C)[n+]([O-])c1c(=O)[n-]c(=O)nc-1n2C[C@H](O)[C@H](O)[C@H](O)COP(=O)([O-])[O-]
- (Z)-2-methylureidoacrylate: CHEBI:143783; formula C5H7N2O3, charge -1; SMILES C/C(=C/NC(N)=O)C(=O)[O-]
- 2 x H(+) [hydron]: CHEBI:15378; formula H, charge 1; SMILES [H+]
Reaction SMILES (left to right): CC1=C(C)C=C2C(=C1)N(C[C@H](O)[C@H](O)[C@H](O)COP(=O)([O-])[O-])C1=C(C(=O)NC(=O)N1)N2OO.CC1=CNC(=O)NC1=O>>CC1=C(C)C=C2C(=C1)N(C[C@H](O)[C@H](O)[C@H](O)COP(=O)([O-])[O-])C1=NC(=O)[N-]C(=O)/C1=[N+]/2[O-].C/C(=C/NC(N)=O)C(=O)[O-].[H+].[H+]
Status: approved, chemically balanced.
Comment: RHEA:62364 part of RHEA:31599

Literature: PMID:28784589, PMID:20400551, PMID:32066967, PMID:28661684, PMID:20369853
